Left side:
- GTP [GTP(4−)] (inside): CHEBI:37565; formula C10H12N5O14P3, charge -4; SMILES Nc1nc2c(ncn2[C@@H]2O[C@H](COP(=O)([O-])OP(=O)([O-])OP(=O)([O-])[O-])[C@@H](O)[C@H]2O)c(=O)[nH]1
Right side:
- GTP [GTP(4−)] (outside): CHEBI:37565; formula C10H12N5O14P3, charge -4; SMILES Nc1nc2c(ncn2[C@@H]2O[C@H](COP(=O)([O-])OP(=O)([O-])OP(=O)([O-])[O-])[C@@H](O)[C@H]2O)c(=O)[nH]1
Reaction SMILES (left to right): NC1=NC2=C(N=CN2[C@@H]2O[C@H](COP(=O)([O-])OP(=O)([O-])OP(=O)([O-])[O-])[C@@H](O)[C@H]2O)C(=O)N1>>NC1=NC2=C(N=CN2[C@@H]2O[C@H](COP(=O)([O-])OP(=O)([O-])OP(=O)([O-])[O-])[C@@H](O)[C@H]2O)C(=O)N1
Status: approved, transport across a membrane, chemically balanced.

Enzymes curated in Swiss-Prot (10 proteins, 7 organisms):
- Homo sapiens (Human): SLC17A9, Voltage-gated purine nucleotide uniporter SLC17A9 (Q9BYT1; experimental; PMID:18375752); SLC22A7, Solute carrier family 22 member 7 (Q9Y694; experimental; PMID:18216183)
- Bos taurus (Bovine): SLC22A7, Solute carrier family 22 member 7 (A6QLW8; by similarity)
- Mus musculus (Mouse): Slc17a9, Voltage-gated purine nucleotide uniporter SLC17A9 (Q8VCL5; by similarity); Slc22a7, Solute carrier family 22 member 7 (Q91WU2; by similarity)
- Oryctolagus cuniculus (Rabbit): SLC22A7, Solute carrier family 22 member 7 (Q3YAW7; by similarity)
- Pongo abelii (Sumatran orangutan) (Pongo pygmaeus abelii): SLC22A7, Solute carrier family 22 member 7 (Q5R540; by similarity)
- Rattus norvegicus (Rat): Slc17a9, Voltage-gated purine nucleotide uniporter SLC17A9 (P0DX21; by similarity); Slc22a7, Solute carrier family 22 member 7 (Q5RLM2; by similarity)
- Sus scrofa (Pig): SLC22A7, Solute carrier family 22 member 7 (Q1RPP5; by similarity)

Literature: PMID:18375752, PMID:18216183

These participants make up RHEA:75787: GTP(in) = GTP(out)
